LY96 (Homo sapiens): relations recorded in Comparative Toxicogenomics Database
This database curates links between chemicals and genes. Its gene-to-gene pairs are inferred by rule, often only because both genes are linked to the same chemical, so the cited papers may not show a direct effect.

LY96 changes the state of IL1B [PMID 29111459]; MAPK8 [PMID 28063877]; MAPK9 [PMID 28063877]; PARP1 [PMID 29111459]; TNF [PMID 29111459].
LY96 controls expression of BAX [PMID 28063877, 29111459]; BCL2 [PMID 29111459]; CASP3 [PMID 28063877]; CD14; CXCL8 [PMID 20700758, 23680697, 28063877, 29111459]; ICAM1 [PMID 28063877]; IL1B [PMID 28063877, 29111459]; IL6 [PMID 28063877, 29111459]; NOX4 [PMID 29111459]; PTGS2 [PMID 28063877]; TLR4; TNF [PMID 29111459]; VCAM1 [PMID 28063877].
LY96 has its expression controlled by IFNG; INS [PMID 28628672]; NOG [PMID 27188386].
LY96 has its state changed by AQP7 [PMID 11972053, 32406909]; AQP9 [PMID 11972053, 19341753, 32406909]; AS3MT [PMID 28537708, 32406909]; CTSL [PMID 23968587, 32406909]; GSTO1 [PMID 16930657, 32406909]; PNP [PMID 12928150, 19248796, 32406909]; SLCO1B1 [PMID 16479312, 32406909].
LY96 is affected by (-)-demecolcine [PMID 23649840]; 2-palmitoylglycerol [PMID 37199045]; 3-isobutyl-1-methyl-7H-xanthine [PMID 28628672]; 4,4'-sulfonyldiphenol [PMID 28628672]; Aflatoxin B2 alpha [PMID 30157460]; Arsenic [PMID 32525701]; Arsenic Trioxide [PMID 25913414, 26705709, 27829220]; Copper [PMID 20971185]; N(alpha)-methyl-L-tryptophan [PMID 31054353]; N-nitrosodiethylamine [PMID 21527772]; O-methyleugenol [PMID 32234424]; Silver [PMID 22342292]; Vincristine [PMID 23649840]; Zinc deficiency [PMID 16979875]; adenosine [PMID 21538184]; aflatoxin B1 [PMID 20106945, 21632981, 21641981]; arsenite(3-) [PMID 32406909]; atazanavir sulfate [PMID 33819548]; azathioprine [PMID 22623647]; benzene [PMID 33064461]; benzo[a]pyrene [PMID 20106945, 21632981, 21871943, 22228805, 22316170, 27901495 and 1 more]; benzo[e]pyrene [PMID 30157460]; bis(2-chloroethyl) sulfide [PMID 25102026]; bisphenol A [PMID 25047013, 25181051, 27685785, 31601247]; bortezomib [PMID 25913414].
LY96 is affected by butanal [PMID 26079696]; cadmium atom [PMID 21120746]; calcitriol [PMID 21592394]; cannabidiol [PMID 27932991]; chenodeoxycholic acid [PMID 33819548]; cobalt dichloride [PMID 25803856]; copper(II) sulfate [PMID 19549813]; cyclosporin A [PMID 20106945, 21632981, 25562108, 27989131, 33819548, 34681664]; deoxycholic acid [PMID 33819548]; dexamethasone [PMID 28628672]; diuron [PMID 35967413]; dorsomorphin [PMID 27188386]; doxorubicin [PMID 29803840]; ethyl methanesulfonate [PMID 23649840]; folic acid [PMID 28752528]; formaldehyde [PMID 23649840, 27664576]; fullerene [PMID 22342292]; fulvestrant [PMID 31601247]; glycochenodeoxycholic acid [PMID 33819548]; glycocholic acid [PMID 33819548]; glycodeoxycholic acid [PMID 33819548]; hydrogen peroxide [PMID 34581912]; hydroquinone [PMID 31256213]; indometacin [PMID 28628672]; lipopolysaccharide [PMID 14609719, 26037075].
LY96 is affected by methamphetamine [PMID 25290377]; methapyrilene [PMID 30157460]; methotrexate [PMID 17400583]; methyl methanesulfonate [PMID 23649840]; methylarsonous acid [PMID 23487506]; nefazodone [PMID 33819548]; nickel dichloride [PMID 25803856]; paracetamol [PMID 21420995, 26690555, 33819548]; paraquat [PMID 34097952, 34681664]; phenylmercury acetate [PMID 27188386]; polychlorobiphenyl [PMID 21334430]; prednisolone [PMID 17379860]; procyanidin B1 [PMID 26037075]; propanal [PMID 26079696]; quercetin [PMID 21632981]; silicon dioxide [PMID 25351596, 25895662, 34766707]; sodium arsenite [PMID 23876855, 29301061]; sodium dichromate [PMID 17685462]; succimer [PMID 26378955]; tartrazine [PMID 33819548]; temozolomide [PMID 31758290]; tert-butyl hydroperoxide [PMID 28063877, 29111459]; testosterone [PMID 21592394]; triclosan [PMID 34681664]; tris(2-butoxyethyl) phosphate [PMID 29024780].
LY96 is affected by troglitazone [PMID 25572481]; valproic acid [PMID 29154799].
LY96 is in a complex with G3BP1; HMGB1; NOX4; TLR4 [PMID 12360211, 14609719, 14681455, 19252480, 33576548, 34180006].